Organism: Homo sapiens

## Subunits
NADH-ubiquinone oxidoreductase chain 4 (MT-ND4, UniProt P03905), EC 1.6.5.3. Core subunit of the mitochondrial membrane respiratory chain NADH dehydrogenase (Complex I) that is believed to belong to the minimal assembly required for catalysis. Complex I functions in the transfer of electrons from NADH to the respiratory chain. The immediate electron acceptor for the enzyme is believed to be ubiquinone (By similarity).
NADH-ubiquinone oxidoreductase chain 5 (MT-ND5, UniProt P03915), EC 1.6.5.3. Core subunit of the mitochondrial membrane respiratory chain NADH dehydrogenase (Complex I) that is believed to belong to the minimal assembly required for catalysis. Complex I functions in the transfer of electrons from NADH to the respiratory chain. The immediate electron acceptor for the enzyme is believed to be ubiquinone (By similarity).
NADH dehydrogenase [ubiquinone] 1 alpha subcomplex subunit 4 (NDUFA4, UniProt O00483). Accessory subunit of the mitochondrial membrane respiratory chain NADH dehydrogenase (Complex I), that is believed to be not involved in catalysis. Complex I functions in the transfer of electrons from NADH to the respiratory chain. The immediate electron acceptor for the enzyme is believed to be ubiquinone
Acyl carrier protein, mitochondrial (NDUFAB1, UniProt O14561). Carrier of the growing fatty acid chain in fatty acid biosynthesis in mitochondria. Accessory and non-catalytic subunit of the mitochondrial membrane respiratory chain NADH dehydrogenase (Complex I), which functions in the transfer of electrons from NADH to the respiratory chain
NADH dehydrogenase [ubiquinone] 1 beta subcomplex subunit 1 (NDUFB1, UniProt O75438). Accessory subunit of the mitochondrial membrane respiratory chain NADH dehydrogenase (Complex I), that is believed not to be involved in catalysis. Complex I functions in the transfer of electrons from NADH to the respiratory chain. The immediate electron acceptor for the enzyme is believed to be ubiquinone
NADH dehydrogenase [ubiquinone] 1 beta subcomplex subunit 10 (NDUFB10, UniProt O96000). Accessory subunit of the mitochondrial membrane respiratory chain NADH dehydrogenase (Complex I), that is believed not to be involved in catalysis. Complex I functions in the transfer of electrons from NADH to the respiratory chain. The immediate electron acceptor for the enzyme is believed to be ubiquinone
NADH dehydrogenase [ubiquinone] 1 beta subcomplex subunit 11, mitochondrial (NDUFB11, UniProt Q9NX14). Accessory subunit of the mitochondrial membrane respiratory chain NADH dehydrogenase (Complex I), that is believed not to be involved in catalysis. Complex I functions in the transfer of electrons from NADH to the respiratory chain. The immediate electron acceptor for the enzyme is believed to be ubiquinone
NADH dehydrogenase [ubiquinone] 1 beta subcomplex subunit 2, mitochondrial (NDUFB2, UniProt O95178). Accessory subunit of the mitochondrial membrane respiratory chain NADH dehydrogenase (Complex I), that is believed not to be involved in catalysis. Complex I functions in the transfer of electrons from NADH to the respiratory chain. The immediate electron acceptor for the enzyme is believed to be ubiquinone
NADH dehydrogenase [ubiquinone] 1 beta subcomplex subunit 3 (NDUFB3, UniProt O43676). Accessory subunit of the mitochondrial membrane respiratory chain NADH dehydrogenase (Complex I), that is believed not to be involved in catalysis. Complex I functions in the transfer of electrons from NADH to the respiratory chain. The immediate electron acceptor for the enzyme is believed to be ubiquinone
NADH dehydrogenase [ubiquinone] 1 beta subcomplex subunit 4 (NDUFB4, UniProt O95168). Accessory subunit of the mitochondrial membrane respiratory chain NADH dehydrogenase (Complex I), that is believed not to be involved in catalysis. Complex I functions in the transfer of electrons from NADH to the respiratory chain. The immediate electron acceptor for the enzyme is believed to be ubiquinone
NADH dehydrogenase [ubiquinone] 1 beta subcomplex subunit 5, mitochondrial (NDUFB5, UniProt O43674). Accessory subunit of the mitochondrial membrane respiratory chain NADH dehydrogenase (Complex I), that is believed not to be involved in catalysis. Complex I functions in the transfer of electrons from NADH to the respiratory chain. The immediate electron acceptor for the enzyme is believed to be ubiquinone
NADH dehydrogenase [ubiquinone] 1 beta subcomplex subunit 6 (NDUFB6, UniProt O95139). Accessory subunit of the mitochondrial membrane respiratory chain NADH dehydrogenase (Complex I), that is believed not to be involved in catalysis. Complex I functions in the transfer of electrons from NADH to the respiratory chain. The immediate electron acceptor for the enzyme is believed to be ubiquinone
NADH dehydrogenase [ubiquinone] 1 beta subcomplex subunit 7 (NDUFB7, UniProt P17568). Accessory subunit of the mitochondrial membrane respiratory chain NADH dehydrogenase (Complex I), that is believed not to be involved in catalysis. Complex I functions in the transfer of electrons from NADH to the respiratory chain. The immediate electron acceptor for the enzyme is believed to be ubiquinone
NADH dehydrogenase [ubiquinone] 1 beta subcomplex subunit 8, mitochondrial (NDUFB8, UniProt O95169). Accessory subunit of the mitochondrial membrane respiratory chain NADH dehydrogenase (Complex I), that is believed not to be involved in catalysis. Complex I functions in the transfer of electrons from NADH to the respiratory chain. The immediate electron acceptor for the enzyme is believed to be ubiquinone
NADH dehydrogenase [ubiquinone] 1 beta subcomplex subunit 9 (NDUFB9, UniProt Q9Y6M9). Accessory subunit of the mitochondrial membrane respiratory chain NADH dehydrogenase (Complex I), that is believed to be not involved in catalysis. Complex I functions in the transfer of electrons from NADH to the respiratory chain. The immediate electron acceptor for the enzyme is believed to be ubiquinone
NADH dehydrogenase [ubiquinone] 1 subunit C2 (NDUFC2, UniProt O95298). Accessory subunit of the mitochondrial membrane respiratory chain NADH dehydrogenase (Complex I), that is believed not to be involved in catalysis. Complex I functions in the transfer of electrons from NADH to the respiratory chain. The immediate electron acceptor for the enzyme is believed to be ubiquinone

Enzyme or complex: Respiratory chain complex I (beta subunit) mitochondrial